Organism: Saccharophagus degradans (strain 2-40 / ATCC 43961 / DSM 17024)

Sub-pathway: lipid IV(A) from (3R)-3-hydroxytetradecanoyl-[acyl-carrier-protein] and UDP-N-acetyl-alpha-D-glucosamine
Step 1 of 6: Acyl-[acyl-carrier-protein]--UDP-N-acetylglucosamine O-acyltransferase, gene lpxA (Sde_2585), UniProt Q21HI4, EC 2.3.1.129
  a (3R)-hydroxyacyl-[ACP] + UDP-N-acetyl-alpha-D-glucosamine = a UDP-3-O-[(3R)-3-hydroxyacyl]-N-acetyl-alpha-D-glucosamine + holo-[ACP] [RHEA:67812]
  Location: Cytoplasm
  Function: Involved in the biosynthesis of lipid A, a phosphorylated glycolipid that anchors the lipopolysaccharide to the outer membrane of the cell.
  Evidence for the pathway: by sequence model
Step 2 of 6: UDP-3-O-acyl-N-acetylglucosamine deacetylase, gene lpxC (Sde_0854), UniProt Q21MG3, EC 3.5.1.108
  a UDP-3-O-[(3R)-3-hydroxyacyl]-N-acetyl-alpha-D-glucosamine + H2O = a UDP-3-O-[(3R)-3-hydroxyacyl]-alpha-D-glucosamine + acetate [RHEA:67816]
  Cofactors: Zn(2+)
  Evidence for the pathway: by sequence model
Step 6 of 6: Tetraacyldisaccharide 4'-kinase, gene lpxK (Sde_2059), UniProt Q21J10, EC 2.7.1.130
  a lipid A disaccharide + ATP = a lipid IVA + ADP + H(+) [RHEA:67840]
  Evidence for the pathway: by sequence model

Pathway: lipid IV(A) biosynthesis (glycolipid biosynthesis) in Saccharophagus degradans (strain 2-40 / ATCC 43961 / DSM 17024).
